A biochemical reaction

Equation:
alpha-D-Galactosyl-diphosphoundecaprenol + dTDP-L-rhamnose <=> alpha-L-Rhamnosyl-(1->3)-alpha-D-galactosyl-diphosphoundecaprenol + dTDP

Compounds:
- dTDP (C00363, C10H16N2O11P2)
- dTDP-L-rhamnose (C03319, C16H26N2O15P2)
- alpha-D-Galactosyl-diphosphoundecaprenol (C04507, C61H102O12P2)
- alpha-L-Rhamnosyl-(1->3)-alpha-D-galactosyl-diphosphoundecaprenol (C17959, C67H112O16P2)

Substrate-product pairs:
- dTDP / dTDP-L-rhamnose (RC00005)
- alpha-D-Galactosyl-diphosphoundecaprenol / alpha-L-Rhamnosyl-(1->3)-alpha-D-galactosyl-diphosphoundecaprenol (RC00049)

The reaction described above: dTDP-L-rhamnose:alpha-D-galactosyl-diphosphoundecaprenol L-rhamnosyltransferase
KEGG reaction R08857

Enzymes:
- (EC 2.4.1.-)
